EC 3.2.2.29: thymine-DNA glycosylase

Other names: mismatch-specific thymine-DNA glycosylase; mismatch-specific thymine-DNA N-glycosylase; TDG; thymine DNA glycosylase; uracil/thymine DNA glycosylase
Class: Hydrolases (EC 3.-.-.-) > Glycosylases (EC 3.2.-.-) > Hydrolyzing N-glycosyl compounds (EC 3.2.2.-)
Reaction catalysed:
- Hydrolyzes mismatched double-stranded DNA and polynucleotides, releasing free thymine
Comments:
- Thymine-DNA glycosylase is part of the DNA-repair machinery.
- Thymine removal is fastest when it is from a G/T mismatch with a 5'-flanking C/G pair.
- The glycosylase removes uracil from G/U, C/U, and T/U base pairs faster than it removes thymine from G/T.
Cofactors recorded on its proteins: [4Fe-4S] cluster (3)

Swiss-Prot proteins (5 in 5 organisms):
- Aeropyrum pernix (strain ATCC 700893 / DSM 11879 / JCM 9820 / NBRC 100138 / K1): APE_0875.1 (Q9YDP0)
- Homo sapiens (Human): TDG (Q13569)
- Methanothermobacter thermautotrophicus (Methanobacterium thermoformicicum): mig (P29588)
- Mus musculus (Mouse): Tdg (P56581)
- Pyrobaculum aerophilum (strain ATCC 51768 / DSM 7523 / JCM 9630 / CIP 104966 / NBRC 100827 / IM2): PAE3199 (Q7LX22)
